Organism: Bacteroides thetaiotaomicron (strain ATCC 29148 / DSM 2079 / JCM 5827 / CCUG 10774 / NCTC 10582 / VPI-5482 / E50)

Sub-pathway: phosphatidylethanolamine from CDP-diacylglycerol
Step 2 of 2: Phosphatidylserine decarboxylase proenzyme, gene psd (BT_2231), UniProt Q8A5K8, EC 4.1.1.65
  a 1,2-diacyl-sn-glycero-3-phospho-L-serine + H(+) = a 1,2-diacyl-sn-glycero-3-phosphoethanolamine + CO2 [RHEA:20828]
  Cofactors: pyruvate
  Location: Cell membrane; Peripheral membrane protein
  Evidence for the pathway: by sequence model

Pathway: phosphatidylethanolamine biosynthesis (phospholipid metabolism) in Bacteroides thetaiotaomicron (strain ATCC 29148 / DSM 2079 / JCM 5827 / CCUG 10774 / NCTC 10582 / VPI-5482 / E50).
